L-aspartate Biosynthesis (MetaCyc pathway class)

ModelSEED biochemistry holds 2 reactions in this class.

Broader classes: L-glutamate Degradation; Proteinogenic Amino Acid Biosynthesis; Amino Acid Biosynthesis; Proteinogenic Amino Acid Degradation; Amino Acid Degradation; Metabolic Clusters; Degradation/Utilization/Assimilation

Pathways whose reactions all fall in this class (2):
- L-aspartate biosynthesis (1 reactions)
- L-aspartate degradation I (1 reactions)
Reactions placed directly in the class:
L-Aspartate <=> NH3 + Fumarate
  L-Aspartate ammonia-lyase, rxn00347; EC 3.5.1.38, 4.3.1.1; dG'0 3.1 +/- 0.3 kcal/mol (openTECR)